Left side:
- 5,7-dihydroxy-4-methylphthalide: CHEBI:68194; formula C9H8O4, charge 0; SMILES Cc1c(O)cc(O)c2c1COC2=O
- (2E,6E)-farnesyl diphosphate [2-trans,6-trans-farnesyl diphosphate(3−)]: CHEBI:175763; formula C15H25O7P2, charge -3; SMILES CC(C)=CCC/C(C)=C/CC/C(C)=C/COP(=O)([O-])OP(=O)([O-])[O-]
Right side:
- 4-farnesyl-3,5-dihydroxy-6-methylphthalide: CHEBI:167386; formula C24H32O4, charge 0; SMILES CC(C)=CCC/C(C)=C/CC/C(C)=C/Cc1c(O)c(C)c2c(c1O)C(=O)OC2
- diphosphate [diphosphate(3−)]: CHEBI:33019; formula HO7P2, charge -3; SMILES O=P([O-])([O-])OP(=O)([O-])O
Reaction SMILES (left to right): C/C1=C(O)/C=C(/O)C2=C1COC2=O.CC(C)=CCC/C(C)=C/CC/C(C)=C/COP(=O)([O-])OP(=O)([O-])[O-]>>CC(C)=CCC/C(C)=C/CC/C(C)=C/CC1=C(O)C2=C(COC2=O)C(C)=C1O.O=P([O-])([O-])OP(=O)([O-])O
Status: approved, chemically balanced.

Enzymes curated in Swiss-Prot (3 proteins, 2 organisms):
- Penicillium brevicompactum: mpaA', Polyprenyl transferase mpaA' (A0A0B5L778; physiological direction left-to-right; experimental; PMID:31209052); mpaA, Polyprenyl transferase mpaA (F1DBA7; physiological direction left-to-right; experimental; PMID:21398490)
- Penicillium roqueforti (strain FM164): mpaA, Polyprenyl transferase mpaA (W6QIT8; physiological direction left-to-right; curator inference; PMID:26751579)

Literature: PMID:31209052

These participants make up RHEA:66676: 5,7-dihydroxy-4-methylphthalide + (2E,6E)-farnesyl diphosphate = 4-farnesyl-3,5-dihydroxy-6-methylphthalide + diphosphate
